Arginine Vasopressin
Rattus norvegicus, Comparative Toxicogenomics Database, MeSH D001127

Arginine Vasopressin results in increased expression of mRNA:
- Hspb1 (PMID 10839933)

Arginine Vasopressin results in increased expression of protein:
- Hspb1 (PMID 10839933)

Arginine Vasopressin results in increased activity of protein:
- Mapk1 (PMID 16966841)

Arginine Vasopressin results in increased phosphorylation of protein:
- Myl9 (PMID 15347643)

Interactions in context:
- Pentobarbital inhibits the reaction [Arginine Vasopressin results in increased expression of HSPB1 mRNA] (PMID 10839933)
- Pentobarbital inhibits the reaction [Arginine Vasopressin results in increased expression of HSPB1 protein] (PMID 10839933)
- 4'-(4,4-difluoro-5-(2-oxo-2-(4-piperidinopiperidino)ethylidene)-2,3,4,5-tetrahydro-1H-1-benzoazepine-1-carbonyl)-2-methyl-3-furanilide inhibits the reaction [Arginine Vasopressin results in increased activity of MAPK1 protein] (PMID 16966841)

Effects on cell and tissue processes:
- 4'-(4,4-difluoro-5-(2-oxo-2-(4-piperidinopiperidino)ethylidene)-2,3,4,5-tetrahydro-1H-1-benzoazepine-1-carbonyl)-2-methyl-3-furanilide inhibits the reaction [Arginine Vasopressin results in increased MAP kinase activity], in Mesangial Cells (PMID 16966841)
- Arginine Vasopressin results in increased MAP kinase activity, in Mesangial Cells (PMID 16966841)
- 4'-(4,4-difluoro-5-(2-oxo-2-(4-piperidinopiperidino)ethylidene)-2,3,4,5-tetrahydro-1H-1-benzoazepine-1-carbonyl)-2-methyl-3-furanilide inhibits the reaction [Arginine Vasopressin results in increased positive regulation of calcium ion import], in Mesangial Cells (PMID 16966841)
- Arginine Vasopressin results in increased positive regulation of calcium ion import, in Mesangial Cells (PMID 16966841)
- Arginine Vasopressin results in increased regulation of blood pressure, in Cardiovascular System (PMID 9346328)
- Bosentan inhibits the reaction [Arginine Vasopressin results in increased regulation of blood pressure], in Cardiovascular System (PMID 9346328)
- [Celecoxib results in increased regulation of blood pressure] which results in increased abundance of Arginine Vasopressin, in Cardiovascular System (PMID 10742298)
